Carotenoid biosynthesis (KEGG pathway; reactions matched in BKMS-react)

1. 2 geranylgeranyl diphosphate = diphosphate + prephytoene diphosphate
   enzyme: lycopaoctaene synthase (EC 2.5.1.148); 15-cis-phytoene synthase (EC 2.5.1.32) [Arabidopsis thaliana PSY1]
   note: a part of multi-step reaction (see R07916, R02065+R07270)   subsequently R07270   a part of multi-step reaction (see R10177, R02065+R04218)   a part of multi-step reaction (see R12281, R02065+R12280); natural substrates
   ids: KEGG R02065; MetaCyc 2.5.1.32-RXN; SABIO-RK 2081; BRENDA BR47500
2. xanthoxin + NAD+ = abscisic aldehyde + NADH + H+
   enzyme: xanthoxin dehydrogenase (EC 1.1.1.288) [Arabidopsis thaliana ABA2]
   note: natural substrates
   ids: KEGG R06954; MetaCyc 1.1.1.288-RXN; SABIO-RK 9218; BRENDA BR48577
3. Xanthoxin <=> Xanthoxic acid
   enzyme: no enzyme assigned
   note: natural substrates
   ids: KEGG R06955
4. violaxanthin + L-ascorbate = antheraxanthin + L-dehydroascorbate + H2O
   enzyme: no enzyme assigned; violaxanthin de-epoxidase (EC 1.23.5.1) [Arabidopsis thaliana VDE1]
   note: first step of two-step reaction (see R10055, R07178+R07179); Along with |FRAME: RXN-13193 "EC 1.14.13.90, zeaxanthin epoxidase"|, this enzyme forms part of the xanthophyll (or violaxanthin) cycle for controlling the concentration of |FRAME: CPD1F-130| in chloroplasts. It is activated by a low pH of the thylakoid lumen (produced by high light intensity). Zeaxanthin induces the dissipation of excitation energy in the chlorophyll of the light-harvesting protein complex of photosystem II. In higher plants the enzyme reacts with all-trans-diepoxides, such as |FRAME: CPD1F-133|, and all-trans-monoepoxides, but in the alga |FRAME: TAX-13608| only the diepoxides are good substrates.; natural substrates
   ids: KEGG R07178; MetaCyc RXN-7984; BRENDA BR48596
5. antheraxanthin + L-ascorbate = zeaxanthin + L-dehydroascorbate + H2O
   enzyme: violaxanthin de-epoxidase (EC 1.23.5.1) [Arabidopsis thaliana VDE1]; no enzyme assigned
   note: second step of two-step reaction (see R10055, R07178+R07179); Along with |FRAME: RXN-13193 "EC 1.14.13.90, zeaxanthin epoxidase"|, this enzyme forms part of the xanthophyll (or violaxanthin) cycle for controlling the concentration of |FRAME: CPD1F-130| in chloroplasts. It is activated by a low pH of the thylakoid lumen (produced by high light intensity). Zeaxanthin induces the dissipation of excitation energy in the chlorophyll of the light-harvesting protein complex of photosystem II. In higher plants the enzyme reacts with all-trans-diepoxides, such as |FRAME: CPD1F-133|, and all-trans-monoepoxides, but in the alga |FRAME: TAX-13608| only the diepoxides are good substrates.; natural substrates
   ids: KEGG R07179; MetaCyc RXN-7985; BRENDA BR48597
6. zeaxanthin + 2 reduced ferredoxin [iron-sulfur] cluster + 2 H+ + O2 = antheraxanthin + 2 oxidized ferredoxin [iron-sulfur] cluster + H2O
   enzyme: zeaxanthin epoxidase (EC 1.14.15.21) [Arabidopsis thaliana ZEP]; no enzyme assigned
   note: zeaxanthin epoxidase   first step of two-step reaction (see R10070, R06946+R06947); A flavoprotein (FAD) that is active under conditions of low light. Along with |FRAME: RXN-13185 "EC 1.10.99.3, violaxanthin de-epoxidase"|, this enzyme forms part of the |FRAME: PWY-5945 "xanthophyll (or violaxanthin) cycle"|, which is involved in protecting the plant against damage by excess light. It will also epoxidize lutein in some higher-plant species.; natural substrates, generic, protein
   ids: KEGG R06946; MetaCyc RXN-7978; BRENDA BR48604
7. antheraxanthin + 2 reduced ferredoxin [iron-sulfur] cluster + 2 H+ + O2 = violaxanthin + 2 oxidized ferredoxin [iron-sulfur] cluster + H2O
   enzyme: no enzyme assigned; zeaxanthin epoxidase (EC 1.14.15.21) [Arabidopsis thaliana ZEP]
   note: zeaxanthin epoxidase   second step of two-step reaction (see R10070, R06946+R06947); A flavoprotein (FAD) that is active under conditions of low light. Along with |FRAME: RXN-13185 "EC 1.10.99.3, violaxanthin de-epoxidase"|, this enzyme forms part of the |FRAME: PWY-5945 "xanthophyll (or violaxanthin) cycle"|, which is involved in protecting the plant against damage by excess light. It will also epoxidize lutein in some higher-plant species.; natural substrates, generic, protein
   ids: KEGG R06947; MetaCyc RXN-7979; BRENDA BR48605
8. beta-carotene + 2 reduced ferredoxin [iron-sulfur] cluster + H+ + O2 = beta-cryptoxanthin + 2 oxidized ferredoxin [iron-sulfur] cluster + H2O
   enzyme:  (EC 1.14.13); beta-carotene 3-hydroxylase (EC 1.14.15.24) [Arabidopsis thaliana BETA-OHASE 1, BETA-OHASE 2]; no enzyme assigned;  (EC 1.14)
   note: the first step of two-step reaction (see R09747, R07558+R07559); Requires ferredoxin and Fe(II). Also acts on other carotenoids with a β-end group. In some species canthaxanthin is the preferred substrate.  The enzyme catalyzes two successive reactions. The overall reaction is  |FRAME: RXN1F-152|; natural substrates, generic, protein
   ids: KEGG R07558; MetaCyc RXN-8025; BRENDA BR49602
9. beta-cryptoxanthin + 2 reduced ferredoxin [iron-sulfur] cluster + H+ + O2 = zeaxanthin + 2 oxidized ferredoxin [iron-sulfur] cluster + H2O
   enzyme: no enzyme assigned;  (EC 1.14);  (EC 1.14.13); beta-carotene 3-hydroxylase (EC 1.14.15.24) [Arabidopsis thaliana BETA-OHASE 1, BETA-OHASE 2]
   note: the second step of two-step reaction (see R09747, R07558+R07559); Requires ferredoxin and Fe(II). Also acts on other carotenoids with a β-end group. In some species canthaxanthin is the preferred substrate.  The enzyme catalyzes two successive reactions. The overall reaction is  |FRAME: RXN1F-152|; natural substrates, generic, protein
   ids: KEGG R07559; MetaCyc RXN-8026; BRENDA BR49603
10. 2-oxospirilloxanthin + 4 reduced ferredoxin [iron-sulfur] cluster + 2 O2 = 2,2'-dioxospirilloxanthin + 4 oxidized ferredoxin [iron-sulfur] cluster + 3 H2O
   enzyme: spheroidene monooxygenase (EC 1.14.15.9)
   note: natural substrates, generic, protein
   ids: KEGG R07526; MetaCyc RXN-11653; BRENDA BR50111
11. canthaxanthin + 2 reduced ferredoxin [iron-sulfur] cluster + H+ + O2 = adonirubin + 2 oxidized ferredoxin [iron-sulfur] cluster + H2O
   enzyme: beta-carotene 3-hydroxylase (EC 1.14.15.24) [Arabidopsis thaliana BETA-OHASE 1, BETA-OHASE 2]; no enzyme assigned
   note: beta-carotene hydroxylase(crtZ); natural substrates, generic, protein
   ids: KEGG R07568; MetaCyc RXN-8186; BRENDA BS416742,BS416744
12. 3'-hydroxyechinenone + reduced ferredoxin [iron-sulfur] cluster + H+ + O2 = 4-ketozeaxanthin + oxidized ferredoxin [iron-sulfur] cluster + H2O
   enzyme: beta-carotene 3-hydroxylase (EC 1.14.15.24) [Arabidopsis thaliana BETA-OHASE 1, BETA-OHASE 2]
   note: beta-carotene hydroxylase(crtZ); natural substrates, protein
   ids: KEGG R07569,R07570; BRENDA BS416206,BS416233
13. alpha-carotene + 4 reduced ferredoxin [iron-sulfur] cluster + 2 H+ + 2 O2 = zeinoxanthin + 4 oxidized ferredoxin [iron-sulfur] cluster + 2 H2O
   enzyme: beta-carotene 3-hydroxylase (EC 1.14.15.24) [Arabidopsis thaliana BETA-OHASE 1, BETA-OHASE 2];  (EC 1.14)
   note: beta-carotene hydroxylase(crtR-b); natural substrates, protein
   ids: KEGG R07530; BRENDA BS416546
14. echinenone + 2 reduced ferredoxin [iron-sulfur] cluster + H+ + O2 = 3'-hydroxyechinenone + 2 oxidized ferredoxin [iron-sulfur] cluster + H2O
   enzyme:  (EC 1.14.13); beta-carotene 3-hydroxylase (EC 1.14.15.24) [Arabidopsis thaliana BETA-OHASE 1, BETA-OHASE 2]
   note: beta-carotene hydroxylase(crtR,crtZ); beta-carotene hydroxylase(crtZ); natural substrates, protein
   ids: KEGG R07561,R07562; BRENDA BS416968,BS416969
15. phoenicoxanthin + 4 reduced ferredoxin [iron-sulfur] cluster + 2 H+ + 2 O2 = astaxanthin + 4 oxidized ferredoxin [iron-sulfur] cluster + 2 H2O
   enzyme: no enzyme assigned; beta-carotene 3-hydroxylase (EC 1.14.15.24) [Arabidopsis thaliana BETA-OHASE 1, BETA-OHASE 2]
   note: beta-carotene hydroxylase(crtZ); natural substrates, generic, protein
   ids: KEGG R07572; MetaCyc RXN-8187; BRENDA BS417476
16. UDP-alpha-D-glucose + abscisate = UDP + beta-D-glucopyranosyl abscisate
   enzyme: abscisate beta-glucosyltransferase (EC 2.4.1.263)
   note: natural substrates
   ids: KEGG R07575; MetaCyc RXN-8155; BRENDA BR49616,BS417744
17. spheroidene + reduced ferredoxin + O2 = spheroiden-2-one + oxidized ferredoxin + H2O
   enzyme: spheroidene monooxygenase (EC 1.14.15.9)
   note: natural substrates, generic, protein
   ids: KEGG R07537; MetaCyc RXN-10670; BRENDA BR49655,BS413612
18. spirilloxanthin + reduced ferredoxin + O2 = 2-oxospirilloxanthin + oxidized ferredoxin + H2O
   enzyme: spheroidene monooxygenase (EC 1.14.15.9)
   note: natural substrates, generic, protein
   ids: KEGG R07525; MetaCyc RXN-11652; BRENDA BR50110,BS415327
19. Hydroxyspheroidene + 2 Oxygen + 4 Reduced ferredoxin + 4 H+ <=> Hydroxyspheroidenone + 3 H2O + 4 Oxidized ferredoxin
   enzyme: spheroidene monooxygenase (EC 1.14.15.9)
   note: spheroidene monooxygenase(crtA); natural substrates, protein
   ids: KEGG R07538
20. alpha-Cryptoxanthin + 2 Reduced ferredoxin + H+ + Oxygen <=> Lutein + 2 Oxidized ferredoxin + H2O
   enzyme: beta-carotene 3-hydroxylase (EC 1.14.15.24) [Arabidopsis thaliana BETA-OHASE 1, BETA-OHASE 2]
   note: beta-carotene hydroxylase(crtR-b); natural substrates, protein
   ids: KEGG R07851
21. 1-hydroxy-1,2-dihydrolycopene + acceptor = 1-hydroxy-3,4-didehydro-1,2-dihydrolycopene + reduced acceptor
   enzyme: 1-hydroxycarotenoid 3,4-desaturase (EC 1.3.99.27); phytoene desaturase (3,4-didehydrolycopene-forming) (EC 1.3.99.30); 1-hydroxy-2-isopentenylcarotenoid 3,4-desaturase (EC 1.3.99.37)
   note: natural substrates, generic
   ids: KEGG R07520; MetaCyc RXN-11647; BRENDA BR49672
22. 1-hydroxy-1,2-dihydrolycopene = lycopene + H2O
   enzyme: carotenoid 1,2-hydratase (EC 4.2.1.131)
   note: In |FRAME: TAX-28068| |CITS: [12745254]| and |FRAME: TAX-1058| |CITS: [21590288]| both |FRAME: CPD-11447| and |FRAME: CPD-13714| are formed, whereas |FRAME: TAX-1061| |CITS: [12745254]| only gives |FRAME: CPD-11447|. Also acts on |FRAME: NEUROSPORENE| giving |FRAME: CPD-11463| with both organism but only |FRAME: CPD-12626| with |FRAME: TAX-28068|.; natural substrates
   ids: KEGG R07519; MetaCyc RXN-10643; SABIO-RK 15627; BRENDA BR49811
23. 1-Hydroxy-1,2-dihydrolycopene <=> Rhodopinal
   enzyme: no enzyme assigned
   note: natural substrates
   ids: KEGG R07834
24. S-adenosyl-L-methionine + demethylspheroidene = S-adenosyl-L-homocysteine + spheroidene
   enzyme: demethylspheroidene O-methyltransferase (EC 2.1.1.210)
   note: natural substrates
   ids: KEGG R07535; MetaCyc RXN-10669; BRENDA BR49682
25. S-adenosyl-L-methionine + 1-hydroxy-3,4-didehydrolycopene = S-adenosyl-L-homocysteine + 1-methoxy-3,4-didehydrolycopene
   enzyme:  (EC 2.1.1); demethylspheroidene O-methyltransferase (EC 2.1.1.210)
   note: hydroxyneurosporene methyltransferase(crtF); natural substrates
   ids: KEGG R07521; MetaCyc RXN-11648; BRENDA BS415221
26. S-adenosyl-L-methionine + 1-hydroxylycopene = S-adenosyl-L-homocysteine + 1-methoxylycopene
   enzyme: demethylspheroidene O-methyltransferase (EC 2.1.1.210)
   note: hydroxyneurosporene methyltransferase(crtF); natural substrates
   ids: KEGG R07527; BRENDA BS415222
27. Chloroxanthin + S-Adenosyl-L-methionine <=> 3,4-Dihydrospheroidene + S-Adenosyl-L-homocysteine
   enzyme:  (EC 2.1.1); demethylspheroidene O-methyltransferase (EC 2.1.1.210)
   note: crtF; natural substrates
   ids: KEGG R07533; MetaCyc RXN-10668
28. Hydroxyspirilloxanthin + S-Adenosyl-L-methionine <=> Spirilloxanthin + S-Adenosyl-L-homocysteine
   enzyme:  (EC 2.1.1); demethylspheroidene O-methyltransferase (EC 2.1.1.210)
   note: hydroxyneurosporene methyltransferase(crtF); natural substrates
   ids: KEGG R07524; MetaCyc RXN-11651
29. 3',4'-Dihydrorhodovibrin + S-Adenosyl-L-methionine <=> 3,4,3',4'-Tetrahydrospirilloxanthin + S-Adenosyl-L-homocysteine
   enzyme: demethylspheroidene O-methyltransferase (EC 2.1.1.210)
   note: hydroxyneurosporene methyltransferase(crtF); natural substrates
   ids: KEGG R07529
30. 7,9,7',9'-tetracis-lycopene = all-trans-lycopene
   enzyme: prolycopene isomerase (EC 5.2.1.13) [Arabidopsis thaliana CRTISO]
   note: carotenoid isomerase(crtH,crtISO); natural substrates
   ids: KEGG R07512; MetaCyc RXN-8042; BRENDA BR49729,BS428889
31. 2 UDP-glucose + zeaxanthin = 2 UDP + zeaxanthin bis(beta-D-glucoside)
   enzyme: zeaxanthin glucosyltransferase (EC 2.4.1.276)
   note: multistep reaction   Zeaxanthin glucosyl transferase(crtX); natural substrates
   ids: KEGG R07574; MetaCyc RXN-12230; BRENDA BR49806
32. 2 (2E,6E)-farnesyl diphosphate = diphosphate + presqualene diphosphate
   enzyme: presqualene diphosphate synthase (EC 2.5.1.103); squalene synthase (EC 2.5.1.21) [Homo sapiens FDFT1; Mus musculus Fdft1; Saccharomyces cerevisiae S288C ERG9; Arabidopsis thaliana SQS1]; 4,4'-diapophytoene synthase (EC 2.5.1.96)
   note: first step of two-step reaction (R06223, R00702+R02872)   first step of two-step reaction (R07652, R00702+R09793); This reaction is catalyzed by the presqualene diphosphate synthase (SSL-1) enzyme of the green alga |FRAME: TAX-869301|. However, it is also a partial reaction catalyzed by two different enzymes - |FRAME:RXN-13162 "EC 2.5.1.21, squalene synthase"| and |FRAME: RXN-12321 "EC 2.5.1.96, 4,4'-diapophytoene synthase"|. The product, |FRAME: CPD-465|, is only fromed by the presqualene diphosphate synthase of |FRAME: TAX-38881|. In the other two cases, it is never released from the enzyme and is directly converted to the final product, squalene and 4,4'-diapophytoene, respectively.; natural substrates
   ids: KEGG R00702; MetaCyc RXN-12263; SABIO-RK 1080; BRENDA BR49808
33. 15-cis-4,4'-diapophytoene + 3 FAD = all-trans-4,4'-diaponeurosporene + 3 FADH2
   enzyme: 4,4'-diapophytoene desaturase (4,4'-diapolycopene-forming) (EC 1.3.8.2);  (EC 1.3.8.o)
   note: 3-step reaction (see R09719+R09744+R09745); natural substrates
   ids: KEGG R07653; MetaCyc RXN-15614; BRENDA BS415533
34. (+)-abscisate + [reduced NADPH-hemoprotein reductase] + O2 = 8'-hydroxyabscisate + [oxidized NADPH-hemoprotein reductase] + H2O
   enzyme: (+)-abscisic acid 8'-hydroxylase (EC 1.14.14.137) [Arabidopsis thaliana CYP707A1, CYP707A2, CYP707A3, CYP707A4]
   note: natural substrates, generic, protein
   ids: KEGG R07202; BRENDA BR48570
35. alpha-carotene + [reduced NADPH-hemoprotein reductase] + O2 = alpha-cryptoxanthin + [oxidized NADPH-hemoprotein reductase] + H2O
   enzyme: carotenoid epsilon hydroxylase (EC 1.14.14.158) [Arabidopsis thaliana CYP97C1]
   note: natural substrates, generic, protein
   ids: KEGG R07850; BRENDA BR49609
36. zeinoxanthin + [reduced NADPH-hemoprotein reductase] + O2 = lutein + [oxidized NADPH-hemoprotein reductase] + H2O
   enzyme: carotenoid epsilon hydroxylase (EC 1.14.14.158) [Arabidopsis thaliana CYP97C1]
   note: natural substrates, generic, protein
   ids: KEGG R07531; BRENDA BR52468
37. zeta-carotene + AH2 + O2 = neurosporene + A + H2O
   enzyme: 9,9'-dicis-zeta-carotene desaturase (EC 1.3.5.6) [Arabidopsis thaliana ZDS1]; all-trans-zeta-carotene desaturase (EC 1.3.99.26); phytoene desaturase (neurosporene-forming) (EC 1.3.99.28); phytoene desaturase (3,4-didehydrolycopene-forming) (EC 1.3.99.30); phytoene desaturase (lycopene-forming) (EC 1.3.99.31)
   note: zeta-carotene desaturas(CrtI,Al-1,CrtQ/Zds); natural substrates, generic
   ids: KEGG R04798; BRENDA BS402980
38. Chloroxanthin <=> Demethylspheroidene
   enzyme: 1-hydroxycarotenoid 3,4-desaturase (EC 1.3.99.27)
   note: methoxyneurosporene dehydrogenase(crtD); natural substrates
   ids: KEGG R07534
39. Anhydrorhodovibrin + H2O <=> Rhodovibrin
   enzyme: no enzyme assigned; carotenoid 1,2-hydratase (EC 4.2.1.131)
   note: hydroxyneurosporene dehydrogenase(crtC); natural substrates
   ids: KEGG R07522; MetaCyc RXN-11649
40. 3'-Hydroxyechinenone + 2 Reduced acceptor + 2 Oxygen <=> Phoenicoxanthin + 2 Acceptor + 3 H2O
   enzyme: beta-carotene 4-ketolase (EC 1.14.99.63); zeaxanthin 4-ketolase (EC 1.14.99.64)
   note: beta-carotene ketolase(crtW); natural substrates, generic
   ids: KEGG R07566,R07567; MetaCyc RXN-8215
41. all-trans-Neurosporene + Reduced acceptor + Oxygen <=> Lycopene + Acceptor + 2 H2O
   enzyme: 9,9'-dicis-zeta-carotene desaturase (EC 1.3.5.6) [Arabidopsis thaliana ZDS1]; all-trans-zeta-carotene desaturase (EC 1.3.99.26); phytoene desaturase (3,4-didehydrolycopene-forming) (EC 1.3.99.30); phytoene desaturase (lycopene-forming) (EC 1.3.99.31)
   note: zeta-carotene desaturas(CrtI,Al-1,CrtQ/Zds); natural substrates, generic
   ids: KEGG R04800
42. Lycopene + Reduced acceptor + Oxygen <=> 3,4-Dehydrolycopene + Acceptor + H2O
   enzyme: phytoene desaturase (3,4-didehydrolycopene-forming) (EC 1.3.99.30)
   note: Phytoene dehydrogenase(al-1); natural substrates, generic
   ids: KEGG R07518
43. (3R,2'S)-Myxol 2'-alpha-L-fucoside + 2 Reduced acceptor + 2 Oxygen <=> (3S,2'S)-4-Ketomyxol 2'-alpha-L-fucoside + 2 Acceptor + 3 H2O
   enzyme: zeaxanthin 4-ketolase (EC 1.14.99.64)
   note: beta-carotene ketolase(crtW); natural substrates, generic
   ids: KEGG R07557
44. beta-Cryptoxanthin + 2 Reduced acceptor + 2 Oxygen <=> 3'-Hydroxyechinenone + 2 Acceptor + 3 H2O
   enzyme: beta-carotene 4-ketolase (EC 1.14.99.63)
   note: beta-carotene ketolase(crtW); natural substrates, generic
   ids: KEGG R07564
45. beta-Cryptoxanthin + 2 Reduced acceptor + 2 Oxygen <=> 3-Hydroxyechinenone + 2 Acceptor + 3 H2O
   enzyme: zeaxanthin 4-ketolase (EC 1.14.99.64)
   note: beta-carotene ketolase(crtW); natural substrates, generic
   ids: KEGG R07565
46. 4,4'-Diaponeurosporene + 3 Reduced acceptor + 3 Oxygen <=> 4,4'-Diaponeurosporenic acid + 3 Acceptor + 4 H2O
   enzyme: diapolycopene oxygenase (EC 1.14.99.44)
   note: 4,4'-diaponeurosporene oxidase(crtP)   multi-step reaction (see R09727+R09728); natural substrates, multi-step reaction, generic
   ids: KEGG R07654
47. all-trans-Phytoene + Acceptor <=> all-trans-Phytofluene + Reduced acceptor
   enzyme: 15-cis-phytoene desaturase (EC 1.3.5.5) [Arabidopsis thaliana PDS]
   note: phytoene dehydrogenase, phytoene desaturase(CrtI,Al-1,CrtP/pds); natural substrates, generic
   ids: KEGG R04786
48. 3,4-Dihydroanhydrorhodovibrin + H2O <=> 3',4'-Dihydrorhodovibrin
   enzyme: carotenoid 1,2-hydratase (EC 4.2.1.131)
   note: hydroxyneurosporene dehydrogenase(crtC); natural substrates
   ids: KEGG R07528
49. Spheroidenone + H2O <=> Hydroxyspheroidenone
   enzyme: carotenoid 1,2-hydratase (EC 4.2.1.131)
   note: hydroxyneurosporene dehydrogenase(crtC); natural substrates
   ids: KEGG R07539
50. prephytoene diphosphate = 15-cis-phytoene + diphosphate
   enzyme: 15-cis-phytoene synthase (EC 2.5.1.32) [Arabidopsis thaliana PSY1]; no enzyme assigned
   note: a part of multi-step reaction (see R10177, R02065+R04218); see R07916; natural substrates
   ids: KEGG R04218,R07270; MetaCyc RXNARA-8002; SABIO-RK 8599; BRENDA BR48482,BS354739
51. abscisic aldehyde + H2O + O2 = abscisate + H2O2
   enzyme: aldehyde oxidase (EC 1.2.3.1) [Homo sapiens AOX1; Mus musculus Aox1, Aox2, Aox3, Aox4; Arabidopsis thaliana AAO4, GLOX1]; abscisic-aldehyde oxidase (EC 1.2.3.14) [Arabidopsis thaliana AAO3]
   note: natural substrates
   ids: KEGG R06957; MetaCyc 1.2.3.14-RXN; SABIO-RK 8453; BRENDA BR48576
52. Abscisic aldehyde <=> Abscisic alcohol
   enzyme: no enzyme assigned
   note: natural substrates
   ids: KEGG R06958
53. Xanthoxic acid <=> Abscisate
   enzyme: no enzyme assigned
   note: natural substrates
   ids: KEGG R06956
54. antheraxanthin = capsanthin
   enzyme: capsanthin/capsorubin synthase (EC 5.3.99.8)
   note: natural substrates
   ids: KEGG R07321; MetaCyc RXN-7947; BRENDA BR48548
55. zeaxanthin + 2 reduced acceptor + 2 O2 = adonixanthin + 2 acceptor + 3 H2O
   enzyme: zeaxanthin 4-ketolase (EC 1.14.99.64)
   note: beta-carotene ketolase(crtW); natural substrates, generic
   ids: KEGG R07571; MetaCyc RXN-8189; BRENDA BR52478
56. Zeaxanthin <=> Thermozeaxanthin
   enzyme: no enzyme assigned
   note: natural substrates
   ids: KEGG R07580
57. Zeaxanthin <=> Caloxanthin
   enzyme: no enzyme assigned
   note: CrtG; natural substrates
   ids: KEGG R07841
58. violaxanthin = neoxanthin
   enzyme: neoxanthin synthase (EC 5.3.99.9)
   note: natural substrates
   ids: KEGG R06948; MetaCyc RXN1F-155; BRENDA BR48546
59. violaxanthin = capsorubin
   enzyme: capsanthin/capsorubin synthase (EC 5.3.99.8)
   note: natural substrates
   ids: KEGG R07320; MetaCyc RXN-7946; BRENDA BR48547
60. Violaxanthin <=> 9-cis-Violaxanthin
   enzyme: no enzyme assigned
   note: natural substrates
   ids: KEGG R06950
61. beta-Cryptoxanthin <=> Thermocryptoxanthin
   enzyme: no enzyme assigned
   note: natural substrates
   ids: KEGG R07578
62. Astaxanthin <=> Astaxanthin diester
   enzyme: no enzyme assigned
   note: natural substrates
   ids: KEGG R08102
63. beta-carotene + 2 reduced acceptor + 2 O2 = echinenone + 2 acceptor + 3 H2O
   enzyme: beta-carotene 4-ketolase (EC 1.14.99.63)
   note: natural substrates, generic
   ids: KEGG R05345; MetaCyc RXN-8184; BRENDA BR52476
64. echinenone + 2 reduced acceptor + 2 O2 = canthaxanthin + 2 acceptor + 3 H2O
   enzyme: beta-carotene 4-ketolase (EC 1.14.99.63)
   note: natural substrates, generic
   ids: KEGG R07563; MetaCyc RXN-8185; BRENDA BR52477
65. adonixanthin + 2 reduced acceptor + 2 O2 = (3S,3'S)-astaxanthin + 2 acceptor + 3 H2O
   enzyme: beta-carotene 4-ketolase (EC 1.14.99.63); zeaxanthin 4-ketolase (EC 1.14.99.64)
   note: beta-carotene ketolase(crtW); natural substrates, generic
   ids: KEGG R07573; MetaCyc RXN-8190; BRENDA BR52479,BS444207
66. lycopene = delta-carotene
   enzyme: lycopene epsilon-cyclase (EC 5.5.1.18) [Arabidopsis thaliana LUT2]
   note: lycopene epsilon cyclase; The enzyme catalyzes the following two reactions:  |FRAME: RXN1F-147|  |FRAME:RXN-8028|  In most organisms only δ-carotene is formed.; natural substrates
   ids: KEGG R06963; MetaCyc RXN1F-147; BRENDA BS415670
67. lycopene = gamma-carotene
   enzyme: lycopene beta-cyclase (EC 5.5.1.19) [Arabidopsis thaliana LCY1]
   note: lycopene cyclase (see R03824); This enzyme catalyzes two reactions:  |FRAME: RXN1F-150|  |FRAME: RXN1F-151|  Requires NAD(P)H. Also acts on neurosporene to give β-zeacarotene. The hydrogen introduced at C-2 is from water not NAD(P)H.; natural substrates
   ids: KEGG R05341; MetaCyc RXN1F-150; BRENDA BS417227
68. Lycopene <=> (2S,2'S)-Oscillol
   enzyme: no enzyme assigned
   note: multi-step reaction   incomplete reaction; natural substrates, multi-step reaction
   ids: KEGG R07844
69. Lycopene <=> R.g.-Keto I
   enzyme: no enzyme assigned
   note: multi-step reaction   incomplete reaction; natural substrates, multi-step reaction
   ids: KEGG R07846
70. Rhodopinal <=> Rhodopinal glucoside
   enzyme: no enzyme assigned
   note: natural substrates
   ids: KEGG R07843
71. Spheroidene + H2O <=> Hydroxyspheroidene
   enzyme: carotenoid 1,2-hydratase (EC 4.2.1.131)
   note: hydroxyneurosporene dehydrogenase(crtC); natural substrates
   ids: KEGG R07536; SABIO-RK 15629
72. 8'-Hydroxyabscisate <=> Phaseic acid
   enzyme: no enzyme assigned
   note: natural substrates
   ids: KEGG R07576; MetaCyc RXN-8153
73. neurosporene + H2O = 1-hydroxyneurosporene
   enzyme: carotenoid 1,2-hydratase (EC 4.2.1.131)
   note: hydroxyneurosporene dehydrogenase(crtC); natural substrates
   ids: KEGG R07532; MetaCyc RXN-10665; SABIO-RK 15626; BRENDA BS417405
74. neurosporene = beta-zeacarotene
   enzyme: lycopene beta-cyclase (EC 5.5.1.19) [Arabidopsis thaliana LCY1]
   note: lycopene beta cyclase; natural substrates
   ids: KEGG R04801; MetaCyc RXN-8038; BRENDA BS417406
75. Rhodovibrin <=> Hydroxyspirilloxanthin
   enzyme: 1-hydroxycarotenoid 3,4-desaturase (EC 1.3.99.27)
   note: methoxyneurosporene dehydrogenase(crtD); natural substrates
   ids: KEGG R07523
76. all-trans-phytofluene + acceptor = all-trans-zeta-carotene + reduced acceptor
   enzyme: no enzyme assigned; 15-cis-phytoene desaturase (EC 1.3.5.5) [Arabidopsis thaliana PDS]; phytoene desaturase (neurosporene-forming) (EC 1.3.99.28); phytoene desaturase (zeta-carotene-forming) (EC 1.3.99.29); phytoene desaturase (3,4-didehydrolycopene-forming) (EC 1.3.99.30); phytoene desaturase (lycopene-forming) (EC 1.3.99.31)
   note: phytoene dehydrogenase, phytoene desaturase(CrtI,Al-1,CrtP/pds); This reaction is catalyzed by several enzymes involved in carotenoid biosynthesis by different organisms. Different enzymes catalyze different number of successive desaturation steps, ending with different end products.  Enzymes known to catalyze this reaction include |FRAME: RXN-12410 "EC 1.3.99.29, phytoene desaturase (ζ-carotene-forming)"|, |FRAME: RXN-12247 "EC 1.3.99.28, phytoene desaturase (neurosporene-forming)"|, |FRAME: RXN-12414 "EC 1.3.99.31, phytoene desaturase (lycopene-forming)"|, and |FRAME: RXN-12413 "EC 1.3.99.30, phytoene desaturase (3,4-didehydrolycopene-forming)"|.; natural substrates, generic
   ids: KEGG R04787; MetaCyc RXN-8024; BRENDA BR49675
77. beta-carotene + 2 acceptor = beta-isorenieratene + 2 reduced acceptor
   enzyme: carotenoid phi-ring synthase (EC 1.3.99.39)
   note: natural substrates, generic
   ids: KEGG R07857; MetaCyc RXN-19133; BRENDA BS442332
78. beta-isorenieratene + 2 acceptor = isorenieratene + 2 reduced acceptor
   enzyme: carotenoid phi-ring synthase (EC 1.3.99.39)
   note: natural substrates, generic
   ids: KEGG R07858; MetaCyc RXN-19134; BRENDA BS442337
79. gamma-carotene + 2 acceptor = chlorobactene + 2 reduced acceptor
   enzyme: carotenoid phi-ring synthase (EC 1.3.99.39)
   note: multi-step reaction; natural substrates, multi-step reaction, generic
   ids: KEGG R07541; MetaCyc RXN-19135; BRENDA BS443577
80. Thiothece-474 + 2 Acceptor <=> Okenone + 2 Reduced acceptor
   enzyme: carotenoid chi-ring synthase (EC 1.3.99.40)
   note: The complete reaction equation has not been determined.; natural substrates, generic
   ids: KEGG R07849; MetaCyc RXN-16058
81. 4,4'-Diaponeurosporenic acid <=> Glucosyl-4,4'-diaponeurosporenoate
   enzyme:  (EC 2.4.1)
   note: 4,4'-diaponeurosporenoate glycosyltransferase(crtQ)   incomplete reaction (unidentified D-glucose donor); natural substrates
   ids: KEGG R07655
82. Abscisic alcohol <=> Abscisate
   enzyme: no enzyme assigned
   note: oxidoreduction   possibly multi-step reaction; natural substrates, multi-step reaction
   ids: KEGG R06959
83. Thermozeaxanthin <=> Thermobiszeaxanthin
   enzyme: no enzyme assigned
   note: natural substrates
   ids: KEGG R07581
84. Caloxanthin <=> Nostoxanthin
   enzyme: no enzyme assigned
   note: crtG; natural substrates
   ids: KEGG R07842
85. Neoxanthin <=> 9'-cis-Neoxanthin
   enzyme:  (EC 5.2.1); no enzyme assigned
   note: Judged by the quantitative composition of the equilibrium mixture the naturally occurring |FRAME: CPD-7424| is thermodynamically less stable than |FRAME: CPD1F-135|. It is postulated that a neoxanthin Δ9'-isomerase is present and involved in the biosynthesis of abscisic acid in higher plants |CITS: [10725601]|.; natural substrates
   ids: KEGG R06949; MetaCyc RXN-8074
86. 9-cis-violaxanthin + O2 = 2-cis,4-trans-xanthoxin + (3S,5R,6S)-5,6-epoxy-3-hydroxy-5,6-dihydro-12'-apo-beta-caroten-12'-al
   enzyme: 9-cis-epoxycarotenoid dioxygenase (EC 1.13.11.51) [Arabidopsis thaliana NCED2, NCED3, NCED5, NCED6, NCED9]
   note: natural substrates
   ids: KEGG R06953; MetaCyc RXN-7974; BRENDA BR48573
87. 9-cis-Violaxanthin <=> 9'-cis-Neoxanthin
   enzyme: neoxanthin synthase (EC 5.3.99.9)
   note: natural substrates
   ids: KEGG R06951
88. Thermocryptoxanthin <=> Thermozeaxanthin
   enzyme: no enzyme assigned
   note: natural substrates
   ids: KEGG R07579
89. delta-carotene = alpha-carotene
   enzyme: lycopene beta-cyclase (EC 5.5.1.19) [Arabidopsis thaliana LCY1]
   note: lycopene beta cyclase; natural substrates
   ids: KEGG R06962; MetaCyc RXN1F-148; BRENDA BS427424
90. delta-carotene = epsilon-carotene
   enzyme: lycopene epsilon-cyclase (EC 5.5.1.18) [Arabidopsis thaliana LUT2]
   note: natural substrates
   ids: KEGG R07840; MetaCyc RXN-8028; BRENDA BS427425
91. gamma-carotene + H2O = 1'-hydroxy-gamma-carotene
   enzyme: carotenoid 1,2-hydratase (EC 4.2.1.131)
   note: hydroxyneurosporene dehydrogenase(crtC); natural substrates
   ids: KEGG R07516; MetaCyc RXN-16055; BRENDA BS417020
92. gamma-carotene = beta-carotene
   enzyme: lycopene beta-cyclase (EC 5.5.1.19) [Arabidopsis thaliana LCY1]
   note: lycopene cyclase (see R05341); This enzyme catalyzes two reactions:  |FRAME: RXN1F-150|  |FRAME: RXN1F-151|  Requires NAD(P)H. Also acts on neurosporene to give β-zeacarotene. The hydrogen introduced at C-2 is from water not NAD(P)H.; natural substrates
   ids: KEGG R03824; MetaCyc RXN1F-151; BRENDA BS427448
93. gamma-Carotene <=> (2'S)-Deoxymyxol 2'-alpha-L-fucoside
   enzyme: no enzyme assigned
   note: multi-step reaction   1',2'-hydratase(crtC-like)   3',4'-desaturase(crtD)   2'-hydroxylase(crtR-like)   fucose transferase(crtX-like)   incomplete reaction; natural substrates, multi-step reaction
   ids: KEGG R07555
94. gamma-Carotene <=> (2'S)-Deoxymyxol 2'-(2,4-di-O-methyl-alpha-L-fucoside)
   enzyme: no enzyme assigned
   note: multi-step reaction   see R07552 R07553; natural substrates, multi-step reaction
   ids: KEGG R07852
95. (2S,2'S)-Oscillol <=> (2S,2'S)-Oscillol 2,2'-di(alpha-L-fucoside)
   enzyme: no enzyme assigned
   note: natural substrates
   ids: KEGG R07845
96. R.g.-Keto I <=> R.g.-Keto III
   enzyme: no enzyme assigned
   note: multi-step reaction   incomplete reaction; natural substrates, multi-step reaction
   ids: KEGG R07847
97. R.g.-Keto I <=> Thiothece-474
   enzyme: no enzyme assigned
   note: natural substrates
   ids: KEGG R07848
98. Phaseic acid <=> Dihydrophaseic acid
   enzyme: no enzyme assigned
   note: natural substrates
   ids: KEGG R07577
99. beta-Zeacarotene <=> 7,8-Dihydro-beta-carotene
   enzyme: lycopene beta-cyclase (EC 5.5.1.19) [Arabidopsis thaliana LCY1]
   note: lycopene beta cyclase; natural substrates
   ids: KEGG R07856; MetaCyc RXN-19150
100. Chlorobactene + H2O <=> Hydroxychlorobactene
   enzyme: carotenoid 1,2-hydratase (EC 4.2.1.131)
   note: hydroxyneurosporene dehydrogenase(crtC); natural substrates
   ids: KEGG R07543; MetaCyc RXN-19138
101. Glucosyl-4,4'-diaponeurosporenoate <=> Staphyloxanthin
   enzyme:  (EC 2.3.1)
   note: glycosyl-4,4'-diaponeurosporenoate acyltransferase(crtO)   incomplete reaction; natural substrates
   ids: KEGG R07656
102. 9'-cis-neoxanthin + O2 = 2-cis,4-trans-xanthoxin + (3S,5R,6R)-5,6-dihydroxy-6,7-didehydro-5,6-dihydro-12'-apo-beta-caroten-12'-al
   enzyme: 9-cis-epoxycarotenoid dioxygenase (EC 1.13.11.51) [Arabidopsis thaliana NCED2, NCED3, NCED5, NCED6, NCED9]
   note: natural substrates
   ids: KEGG R06952; MetaCyc RXN-698; BRENDA BR48574
103. 1'-Hydroxy-gamma-carotene <=> 1'-Hydroxytorulene
   enzyme:  (EC 1.14.99)
   note: natural substrates
   ids: KEGG R07517
104. 1'-Hydroxy-gamma-carotene <=> 1'-Hydroxy-gamma-carotene glucoside
   enzyme: no enzyme assigned
   note: natural substrates
   ids: KEGG R07546
105. beta-Carotene <=> Strigolactone ABC-rings
   enzyme: no enzyme assigned
   note: multi-step reaction   incomplete reaction; natural substrates, multi-step reaction
   ids: KEGG R08988
106. (2'S)-Deoxymyxol 2'-alpha-L-fucoside <=> (3R,2'S)-Myxol 2'-alpha-L-fucoside
   enzyme:  (EC 1.14.13)
   note: beta-carotene hydroxylase(crtR); natural substrates
   ids: KEGG R07556
107. (2'S)-Deoxymyxol 2'-(2,4-di-O-methyl-alpha-L-fucoside) <=> (3R,2'S)-Myxol 2'-(2,4-di-O-methyl-alpha-L-fucoside)
   enzyme:  (EC 1.14.13)
   note: beta-carotene hydroxylase(crtR); natural substrates
   ids: KEGG R07554
108. Hydroxychlorobactene <=> Hydroxychlorobactene glucoside
   enzyme: no enzyme assigned
   note: natural substrates
   ids: KEGG R07544
109. 1'-Hydroxy-gamma-carotene glucoside <=> 1'-Hydroxy-gamma-carotene glucoside ester
   enzyme: no enzyme assigned
   note: natural substrates
   ids: KEGG R07547
110. Strigolactone ABC-rings <=> 5-Deoxystrigol
   enzyme: no enzyme assigned
   note: incomplete reaction   multi-step reaction (prenyltransfer, oxidation and cyclizing); natural substrates, multi-step reaction
   ids: KEGG R08989
111. Hydroxychlorobactene glucoside <=> Hydroxychlorobactene glucoside ester
   enzyme: no enzyme assigned
   note: natural substrates
   ids: KEGG R07545
112. 5-Deoxystrigol <=> Strigol
   enzyme:  (EC 1.14.13)
   note: incomplete reaction; natural substrates
   ids: KEGG R08990
Gene names in square brackets are Swiss-Prot proteins with that EC number.